One subsystem of OptFlux repository model iFap484, a genome-scale metabolic model of Faecalibacterium prausnitzii: 1 reaction.

1. trehalose transport via diffusion (extracellular to periplasm)
   Trehalose_C12H22O11 [boundary] ⇌ Trehalose_C12H22O11 [extraorganism]

Subsystem: Trehalose/Exchange